Network between MAPK signaling pathway-related genes and miRNAs
CD97 promotes gastric cancer cell proliferation and invasion through exosome-mediated MAPK signaling pathway. Chao Li, et al. World J Gastroenterol. 2015 May 28;21(20):6215-6228. PMC4445098, F6

Network between MAPK signaling pathway-related genes and miRNAs. Squares represent miRNAs; circles represent target genes; straight lines represent miRNA-MAPK signaling pathway-related gene relationship. The size of the square represents the degree of miRNAs, a larger degree has a larger number of target genes.

Automatic matches of the figure's words to Homo sapiens gene names (unchecked): TGFB1, FLNB, HSPB1, MAP3K14, TNFRSF1A, TAOK2, MAP3K12, CACNB3, MAP3K4, TAB1, CACNA1A, DUSP1, PRKACA, FLNC, FGFR3, ARRB2, CACNB1, PRKCG, RRAS
